Procaine Action Pathway (SMP0000402, PW000408)

Organism: Homo sapiens
Category: Metabolite Pathway / Drug Action

Summary
Procaine exerts its local anaesthetic effect by blocking voltage-gated sodium channels in peripheral neurons. Procaine diffuses across the neuronal plasma membrane in its uncharged base form. Once inside the cytoplasm, it is protonated and this protonated form enters and blocks the pore of the voltage-gated sodium channel from the cytoplasmic side. For this to happen, the sodium channel must first become active so that so that gating mechanism is in the open state. Therefore procaine preferentially inhibits neurons that are actively firing.

Proteins
Sodium/potassium-transporting ATPase subunit alpha-3 (ATP1A3, P13637); Alpha-1A adrenergic receptor (ADRA1A, P35348); Glutamate [NMDA] receptor subunit 3A (GRIN3A, Q8TCU5); Sodium channel subunit beta-1 (SCN1B, Q07699); ATPase, (Na+)/K+ transporting, beta 4 polypeptide (B7ZKV8); Beta-endorphin (POMC, P01203); Sodium channel protein type 10 subunit alpha (SCN10A, Q9Y5Y9); Sodium/potassium-transporting ATPase subunit gamma (FXYD2, P54710); Sodium/potassium-transporting ATPase subunit beta-3 (ATP1B3, P54709); Sodium-dependent noradrenaline transporter (SLC6A2, P23975); Neuroendocrine convertase 2 (PCSK2, P16519); Neuronal acetylcholine receptor subunit alpha-4 (CHRNA4, P43681); Pro-opiomelanocortin (POMC, P01189); D(1A) dopamine receptor (DRD1, P21728); Neuronal acetylcholine receptor subunit beta-2 (CHRNB2, P17787); Sodium-dependent serotonin transporter (SLC6A4, P31645); Sodium/potassium-transporting ATPase subunit beta-1 (ATP1B1, P05026); Sodium/potassium-transporting ATPase subunit beta-2 (ATP1B2, P14415); Sodium/potassium-transporting ATPase subunit alpha-4 (ATP1A4, Q13733); Sodium/potassium-transporting ATPase subunit alpha-1 (ATP1A1, P05023); Voltage-dependent calcium channel subunit alpha-2/delta-2 (CACNA2D2, Q9NY47); Sodium-dependent dopamine transporter (SLC6A3, Q01959); Voltage-dependent P/Q-type calcium channel subunit alpha-1A (CACNA1A, O00555); Mu-type opioid receptor (OPRM1, P35372); Glutamate [NMDA] receptor subunit zeta-1 (GRIN1, Q05586); 5-hydroxytryptamine receptor 1A (HTR1A, P08908); Voltage-dependent L-type calcium channel subunit beta-1 (CACNB1, Q02641); Kv channel-interacting protein 2 (KCNIP2, Q9NS61); Glutamate [NMDA] receptor subunit epsilon-1 (GRIN2A, Q12879); Potassium voltage-gated channel subfamily D member 2 (KCND2, Q9NZV8); Sodium/potassium-transporting ATPase subunit alpha-2 (ATP1A2, P50993)

Metabolites
Adenosine diphosphate; Adenosine triphosphate; Calcium; Dopamine; Norepinephrine; Phosphate; Potassium; Procaine; Serotonin; Sodium; Water

Reactions and transport
1. Transport: Potassium [Cytoplasm] => Potassium [Extracellular Space]; transporter: Nicotinic Acetylcholine Receptor (CHRNB2, CHRNA4), Voltage Gated Potassium Channel (KCND2, KCNIP2)
2. Transport: Sodium [Extracellular Space] => Sodium [Cytoplasm]; transporter: Sodium channel (SCN10A, SCN1B), Nicotinic Acetylcholine Receptor (CHRNB2, CHRNA4)
3. Transport: Calcium [Extracellular Space] => Calcium [Cytoplasm]; transporter: L type Calcium channel (CACNA2D2, CACNB1, CACNA1A), Nicotinic Acetylcholine Receptor (CHRNB2, CHRNA4), Glutamate receptor ionotropic (GRIN3A, GRIN2A, GRIN1)
4. Transport: Norepinephrine => Norepinephrine [Extracellular Space]
5. Transport: Sodium [Extracellular Space] + Norepinephrine [Extracellular Space] => Norepinephrine + Sodium; transporter: Sodium-dependent noradrenaline transporter (SLC6A2)
6. Transport: Serotonin => Serotonin [Extracellular Space]
7. Transport: Sodium [Extracellular Space] + Serotonin [Extracellular Space] => Serotonin + Sodium; transporter: Sodium-dependent serotonin transporter (SLC6A4)
8. Transport: Sodium [Extracellular Space] + Dopamine [Extracellular Space] => Dopamine + Sodium; transporter: Sodium-dependent dopamine transporter (SLC6A3)
9. Transport: Dopamine => Dopamine [Extracellular Space]
10. Adenosine triphosphate [Neuron, Cytoplasm] + Water [Neuron, Cytoplasm] + 3 Sodium [Neuron, Cytoplasm] + 2 Potassium [Neuron, Extracellular Space] => Adenosine diphosphate [Neuron, Cytoplasm] + Phosphate [Neuron, Cytoplasm] + 3 Sodium [Neuron, Extracellular Space] + 2 Potassium [Neuron, Cytoplasm]; catalyst: Sodium/potassium ATPase (ATP1A3, ATP1A2, FXYD2, ATP1B3, ATP1A4, ATP1B2, ATP1B1, ATP1A1) in Cell Membrane; EC 3.6.3.9
11. Pro-opiomelanocortin (POMC) => Beta-endorphin (POMC); catalyst: Neuroendocrine convertase 2 (PCSK2); EC 3.4.21.94
12. Transport: Beta-endorphin (POMC) => Beta-endorphin (POMC) [Extracellular Space]

Regulation
Activation (+): Norepinephrine activation of Alpha-1A adrenergic receptor; Alpha-1A adrenergic receptor (ADRA1A) [Cell Membrane]; Norepinephrine [Extracellular Space]
Activation (+): Dopamine activation of dopamine receptor; Dopamine [Extracellular Space]; D(1A) dopamine receptor (DRD1) [Cell Membrane]
Inhibition (-): Procaine inhibition of sodium channel; Sodium channel (SCN1B, SCN10A) [Cell Membrane]; Procaine
Activation (+): Beta-Endorphin activation of Mu-Type Receptor; Beta-endorphin (POMC) [Extracellular Space]; Mu-type opioid receptor (OPRM1) [Cell Membrane]
Activation (+): Serotonin activate of 5-hydroxytryptamine receptor 1A; 5-hydroxytryptamine receptor 1A (HTR1A) [Cell Membrane]; Serotonin [Extracellular Space]

Linked pathways
Procaine inhibition of sodium channel; Beta-Endorphin activation of Mu-Type Receptor; Serotonin activate of 5-hydroxytryptamine receptor 1A; Norepinephrine activation of Alpha-1A adrenergic receptor; Dopamine activation of dopamine receptor

References
PMID 19465198, PMID 8646465, PMID 9839820, PMID 16641997, PMID 21248752, PMID 7851891, PMID 19710327, PMID 29992740, PMID 11176968, PMID 10049321, PMID 8898206, PMID 1385409, PMID 1309651, PMID 7916667, PMID 9880589, PMID 10766861, PMID 10762351, PMID 9843794